Organism: Ectopseudomonas mendocina (strain ymp) (Pseudomonas mendocina)

Sub-pathway: 7,8-dihydroneopterin triphosphate from GTP
Step 1 of 1: GTP cyclohydrolase FolE2, gene folE2 (Pmen_4538), UniProt A4Y119, EC 3.5.4.16
  GTP + H2O = 7,8-dihydroneopterin 3'-triphosphate + formate + H(+) [RHEA:17473]
  Function: Converts GTP to 7,8-dihydroneopterin triphosphate.
  Evidence for the pathway: by sequence model

Pathway: 7,8-dihydroneopterin triphosphate biosynthesis (cofactor biosynthesis) in Ectopseudomonas mendocina (strain ymp) (Pseudomonas mendocina).
